multiple organisms: enzymatic reactions outside pathways, EC 7.6

Source: MetaCyc

Reactions:
- taurine [out] + ATP + H2O => taurine + ADP + phosphate + H+ (EC 7.6.2.7; ABC-64-RXN)
   enzyme: taurine ABC transporter [Escherichia coli], encoded by tauA (b0365) + tauC (b0367) + tauB (b0366)
- ATP + putrescine [out] + H2O => ADP + phosphate + putrescine + H+ (EC 7.6.2.11, 7.6.2.16; ABC-25-RXN)
   enzyme: putrescine/spermidine ABC transporter [Escherichia coli], encoded by potA (b1126) + potB (b1125) + potC (b1124) + potD (b1123)
   enzyme: transport of putresince [Escherichia coli], encoded by potG (b0855) + potH (b0856) + potI (b0857) + potF (b0854)
- ATP + sn-glycerol 3-phosphate [out] + H2O => ADP + phosphate + sn-glycerol 3-phosphate + H+ (EC 7.6.2.10; ABC-34-RXN)
   enzyme: transport of glycerol-3-phosphate [Escherichia coli], encoded by ugpC (b3450) + ugpA (b3452) + ugpE (b3451) + ugpB (b3453)
- a quaternary amine [out] + H2O + ATP => a quaternary amine + phosphate + ADP + H+ (EC 7.6.2.9; RXN-8638)
   enzyme: transport of a quarternary amine [Escherichia coli], encoded by proV (b2677) + proW (b2678) + proX (b2679)
